SynGO synapse annotation of Grm7
Organism: Mus musculus
Type: Gene Ontology causal activity model
Rationale: pharmacological inhibition of mGlur7 results in changes in spontaneous miniature synaptic events, which strongly implies a presynaptic regulation.. Experimental description: Cell culture Primary cultures of cerebellar cells were prepared from mGlu4 knock-out mice (Pekhletski et al., 1996), as previously described (Van Vliet et al., 1989).

Annotated activities:
1. activity of Grm7 [PMID 12065412]
   part of: presynaptic modulation of chemical synaptic transmission (occurs in glutamatergic synapse (part of cerebellum)) [PMID 12065412]

Gene products: Grm7